Organism: Homo sapiens
Source: CollecTRI2
Regulator class: other regulator or complex
Content: signed links from curated resources and from text mining of abstracts (ExTRI2); counts in brackets are statements of an increase or a decrease

Activated targets (1):
- CDH1 (cadherin 1): GOA; PMID 28409548

Repressed targets (1):
- VIM (vimentin): GOA; PMID 28409548

Regulator: RBMS3 (RNA binding motif single stranded interacting protein 3)
